Pathway: malonyl-CoA biosynthesis
Organism: Streptococcus suis (strain P1/7)

Class: Lipid metabolism

Sub-pathway: malonyl-CoA from acetyl-CoA
Step 1 of 1: Acetyl-coenzyme A carboxylase carboxyl transferase subunit beta, gene accD (SSU1598), UniProt C5VZW3, EC 2.1.3.15
  N(6)-carboxybiotinyl-L-lysyl-[protein] + acetyl-CoA = N(6)-biotinyl-L-lysyl-[protein] + malonyl-CoA [RHEA:54728]
  Cofactors: Zn(2+)
  Location: Cytoplasm
  Evidence for the pathway: by sequence model
